Reaction: 6 H(+) + alpha-Kdo-(2->4)-alpha-Kdo-(2->6)-lipid A (E. coli) + H2O = 3'-O-Deacylated KDO2-lipid A + (R)-3-(Tetradecanoyloxy)tetradecanoic acid
Mass and charge balanced.

The same reaction in each source database:
- KEGG: KDO2-lipid A + H2O <=> 3'-O-Deacylated KDO2-lipid A + (R)-3-(Tetradecanoyloxy)tetradecanoic acid

Names: KDO2-lipid-A acyloxyacylhydrolase
EC numbers: 3.1.1.-
Source identifiers: KEGG R12196
MetaNetX MNXR163701
